Proposed cell death mechanism
Increased Oxidative Stress Induced by Rubus Bioactive Compounds Induce Apoptotic Cell Death in Human Breast Cancer Cells. Blassan P. George, et al. Oxid Med Cell Longev. 2019;2019:6797921. PMC6589211, Figure 11

Proposed cell death mechanism. An illustration of proposed cell death induced by C1 and C2 in MCF-7 cells. Mitochondria mediated caspase-dependent intrinsic apoptotic pathway is upregulated. Increased expression of p53, caspase 9, cleaved PARP, and Bax proteins mediated the cell death.

Automatic matches of the figure's words to Mus musculus gene names (unchecked): C2, oh, am
